Acss3 (MGI:MGI:2685720)
GO-CAM causal activity model. Organism: Mus musculus.

Annotated activities:
- Acss3 has no recorded biological process [no data found: GO_REF:0000015]
Other statements:
- Acss3 (located in mitochondrion) [high throughput direct assay: PMID 18614015]